E2F5: innate immunity interactions
Curated in InnateDB. Organism: Homo sapiens.

E2F5 interacts with DIRAS3 (physical association; DIRAS3 dna). unspecified method, PMID 16158053; electrophoretic mobility supershift assay, epithelial cell, ovary adenocarcinoma cell line, PMID 16638845
E2F5 interacts with EGR1 (physical association; E2F5 dna). chromatin immunoprecipitation assay, lymphocyte, chronic myeloid leukemia cell line, PMID 20690147
E2F5 interacts with GFI1 (physical association; E2F5 dna). chromatin immunoprecipitation assay, epithelial cell, cervical cancer cell line, PMID 16287849
E2F5 interacts with PA2G4 (transcriptional regulation; PA2G4 dna). chromatin immunoprecipitation assay, keratinocyte, PMID 21085677